An enzyme class
Reactions measured:
- H2O + Peptidyl-p-nitroanilide <-> Peptide + 4-Nitroaniline

EC 3.4.21.96, lactocepin (SABIO-RK enzyme)
Other names: CEP; extracellular lactococcal proteinase; lactococcal cell wall-associated proteinase; lactococcal cell envelope-associated proteinase; lactococcal proteinase; PrtP
Class: Hydrolases > Acting on peptide bonds (peptide hydrolases) > Serine endopeptidases